Category: Cell Permeabiity Peptide (CPP)
Organism: Homo sapiens
Source: TCDB, family

Members (2):
1. GULP1, MAPK8IP1